A biochemical reaction

[Equation]
L-Proline + FAD <=> (S)-1-Pyrroline-5-carboxylate + FADH2

[Compounds]
FAD (C00016, C27H33N9O15P2)
L-Proline (C00148, C5H9NO2)
FADH2 (C01352, C27H35N9O15P2)
(S)-1-Pyrroline-5-carboxylate (C03912, C5H7NO2)

[Substrate-product pairs]
L-Proline / (S)-1-Pyrroline-5-carboxylate (RC00083)
FAD / FADH2 (RC00126)

[Pathways]
Carbapenem biosynthesis (map00332)
Metabolic pathways (map01100)
Biosynthesis of secondary metabolites (map01110)

This reaction is L-proline:(acceptor) oxidoreductase.
KEGG reaction R10507

[Enzymes]
(EC 1.5.-.-)

[Orthologs]
carbapenem biosynthesis protein, putative proline dehydrogenase (cpmD, carD, K18318)
carbapenem biosynthesis protein CpmE (cpmE, carE, K18319)
